Pathway figure: Metabolic pathway for the production of l-ribose
Paper: Conversion of l-arabinose to l-ribose by genetically engineered Candida tropicalis. In-Seok Yeo, et al. Bioprocess Biosyst Eng. 2021 Feb 9 :1-8. PMC7871310, Fig. 1
Text mining of the figure suggests these Homo sapiens genes: SULT1A2, MAEA
